MNXR170716: reaction in the MetaNetX namespace

Reaction: (9Z,12Z)-octadecadienoate (MNXM1108069) + N,1-dihexadecanoyl-sn-glycero-3-phosphoethanolamine (MNXM146809) + H(+) (MNXM1) = N,1-dihexadecanoyl-2-(9Z,12Z-octadecadienoyl)-sn-glycero-3-phosphoethanolamine (MNXM146804) + H2O (WATER)
Mass and charge balanced.

The same reaction in each source database:
- Rhea 56424: N,1-dihexadecanoyl-2-(9Z,12Z-octadecadienoyl)-sn-glycero-3-phosphoethanolamine + H2O = N,1-dihexadecanoyl-sn-glycero-3-phosphoethanolamine + (9Z,12Z)-octadecadienoate + H(+)
